Text mining of the figure suggests these Homo sapiens genes: TRIM56, STX17, SNAP29, EIF2A, ATG12

Caption: CD147-overexpressing tumor cells establish a calcium-enriched intracellular niche by upregulating IP3R3 that potentiates amphisome biogenesis through enhanced autophagosome-MVBs fusion. This oncoprotein orchestrates a dual regulatory mechanism in autophagy flux: facilitating autophagosome assembly via TRIM56 suppression-mediated GCN2/EIF2α/ATG12 pathway activation, while simultaneously impeding autophagosome-lysosome docking through VAMP8/STX17/SNAP29 downregulation. Ultimately, the CD147-driven exosomal program emerges as a critical metastasis-promoting axis
Paper: CD147 promotes NSCLC metastasis by inducing secretory autophagy-dependent exosome secretion via TRIM56-mediated ubiquitination and degradation of GCN2. Jie Yang, et al. Cell Death Differ. 2025 Dec 18;33(6). PMC13247162, F11
Pathway figure: Proposed model of CD147 promotes exosomes release through activation of crinophagy, thus facilitating tumor metastasis
